Causal activity model. Organism: Mus musculus.

1. activity of Abcc2 [mutant phenotype: PMID 24641901]
   is causally upstream of or within step 2 (metal ion transport) [mutant phenotype: PMID 24641901]

2. metal ion transport
   deficiency in Mrp2 lowers platinum excretion

3. activity of Abcc2 [mutant phenotype: PMID 24641901]
   is causally upstream of or within response to cisplatin [mutant phenotype: PMID 24641901]

4. activity of Abcc2 [mutant phenotype: PMID 24641901]
   is causally upstream of or within proximal tubule development [mutant phenotype: PMID 24641901]

5. activity of Abcc2 [mutant phenotype: PMID 24641901]
   is causally upstream of or within step 6 (mRNA metabolic process) [mutant phenotype: PMID 24641901]

6. mRNA metabolic process
   elevated glutathione S-transferase mRNA levels

Gene products: Abcc2

Model: Abcc2 mouse PMID:24641901